Transport reactions in an unnamed organism (part 2 of 2)
Subsystem of iKS1317 (BioModels BIOMD0000001087), a genome-scale metabolic model of an unnamed organism. It holds 266 reactions and 301 genes.
The model assigns no subsystems; reactions are grouped by the KEGG pathway of their KEGG reaction, so a group may be only a fragment of its pathway.

133. inosine transport in via proton symport, reversible
   H+ [extracellular] + Inosine [extracellular] <-> H+ [cytoplasm] + Inosine [cytoplasm]
   MetaNetX MNXR82574

134. L-alanyl-D-glutamate transport in via proton symport
   L-alanine-D-glutamate [extracellular] + H+ [extracellular] -> L-alanine-D-glutamate [cytoplasm] + H+ [cytoplasm]
   Genes: SCE25.05 [SCO3064]

135. Lactose transport via ABC system
   ATP [cytoplasm] + H2O [cytoplasm] + Lactose [extracellular] -> ADP [cytoplasm] + H+ [cytoplasm] + Lactose [cytoplasm] + Phosphate [cytoplasm]
   Genes: SC6D11.05c [SCO7409] and SC6D11.06c [SCO7410] and SC6D11.04c [SCO7408]
   MetaNetX MNXR3269

136. L-leucine transport via ABC system
   ATP [cytoplasm] + H2O [cytoplasm] + L-Leucine [extracellular] -> ADP [cytoplasm] + H+ [cytoplasm] + L-Leucine [cytoplasm] + Phosphate [cytoplasm]
   Genes: (SCF42.19c [SCO0709] and SCF42.20c [SCO0710] and SCF42.17c [SCO0707] and SCF42.18c [SCO0708] and SCF42.16c [SCO0706]) or (SC7H2.25 [SCO2011] and SC7H2.26 [SCO2012] and SC7H2.23 [SCO2009] and SC7H2.24 [SCO2010] and SC7H2.22 [SCO2008]) or (SC8A11.09 [SCO7181] and SC8A11.10 [SCO7182] and SC8A11.11 [SCO7183] and SC8A11.12 [SCO7184] and SC8A11.13 [SCO7185])
   MetaNetX MNXR3222

137. L-leucine transport via proton symport
   H+ [extracellular] + L-Leucine [extracellular] <-> H+ [cytoplasm] + L-Leucine [cytoplasm]
   MetaNetX MNXR83516

138. Lipoate transport via proton symport
   H+ [extracellular] + Lipoate [extracellular] -> H+ [cytoplasm] + Lipoate [cytoplasm]

139. L-lactate reversible transport via proton symport
   H+ [extracellular] + L-Lactate [extracellular] <-> H+ [cytoplasm] + L-Lactate [cytoplasm]
   Genes: SCE34.10c [SCO3029]
   MetaNetX MNXR69334

140. L-Lyxose transport via proton symport
   H+ [extracellular] + L-Lyxose [extracellular] -> H+ [cytoplasm] + L-Lyxose [cytoplasm]

141. maltose transport via ABC system, EC 3.6.3.19
   ATP [cytoplasm] + H2O [cytoplasm] + Maltose [extracellular] -> ADP [cytoplasm] + H+ [cytoplasm] + Maltose [cytoplasm] + Phosphate [cytoplasm]
   Genes: SCO2229 and SCO2230 and SCO2231 and SCO4240
   MetaNetX MNXR69341

142. maltohexaose transport via ABC system
   ATP [cytoplasm] + H2O [cytoplasm] + Maltohexaose [extracellular] -> ADP [cytoplasm] + H+ [cytoplasm] + Maltohexaose [cytoplasm] + Phosphate [cytoplasm]
   Genes: SCO2229 and SCO2230 and SCO2231 and SCO4240
   MetaNetX MNXR3280

143. maltopentaose transport via ABC system
   ATP [cytoplasm] + H2O [cytoplasm] + Maltopentaose [extracellular] -> ADP [cytoplasm] + H+ [cytoplasm] + Maltopentaose [cytoplasm] + Phosphate [cytoplasm]
   Genes: SCO2229 and SCO2230 and SCO2231 and SCO4240
   MetaNetX MNXR69342

144. Maltotriose transport via ABC system, EC 3.6.3
   ATP [cytoplasm] + H2O [cytoplasm] + Maltotriose [extracellular] -> ADP [cytoplasm] + H+ [cytoplasm] + Maltotriose [cytoplasm] + Phosphate [cytoplasm]
   Genes: SCO2229 and SCO2230 and SCO2231 and SCO4240
   MetaNetX MNXR55689

145. maltotetraose transport via ABC system, EC 3.6.3
   ATP [cytoplasm] + H2O [cytoplasm] + Maltotetraose [extracellular] -> ADP [cytoplasm] + H+ [cytoplasm] + Maltotetraose [cytoplasm] + Phosphate [cytoplasm]
   Genes: SCO2229 and SCO2230 and SCO2231 and SCO4240
   MetaNetX MNXR69344

146. D-mannose transport in via proton symport
   H+ [extracellular] + D-Mannose [extracellular] -> H+ [cytoplasm] + D-Mannose [cytoplasm]
   MetaNetX MNXR3284

147. melibiose transport in via symport
   H+ [extracellular] + Melibiose [extracellular] -> H+ [cytoplasm] + Melibiose [cytoplasm]
   MetaNetX MNXR83222

148. melibiitol transport in via symport
   H+ [extracellular] + Melibiitol [extracellular] -> H+ [cytoplasm] + Melibiitol [cytoplasm]

149. Methanol reversible transport via diffusion
   Methanol [extracellular] <-> Methanol [cytoplasm]
   Genes: none (spontaneous)
   MetaNetX MNXR3287

150. L-methionine transport via ABC system
   ATP [cytoplasm] + H2O [cytoplasm] + L-Methionine [extracellular] -> ADP [cytoplasm] + H+ [cytoplasm] + L-Methionine [cytoplasm] + Phosphate [cytoplasm]
   Genes: SCL11.15c [SCO1559] and SCL11.14c [SCO1558] and SCL11.13c [SCO1557]
   MetaNetX MNXR3503

151. mannitol transport via ABC system
   ATP [cytoplasm] + H2O [cytoplasm] + D-Mannitol [extracellular] -> ADP [cytoplasm] + H+ [cytoplasm] + D-Mannitol [cytoplasm] + Phosphate [cytoplasm]
   Genes: SCI7.17 [SCO1899] and SCI7.18 [SCO1900] and SCI7.16 [SCO1898] and SCO4240

152. nitrious oxide transport via diffusion
   Nitrous oxide [extracellular] <-> Nitrous oxide [cytoplasm]
   Genes: none (spontaneous)

153. Nicotinic acid uptake
   Nicotinate [extracellular] -> Nicotinate [cytoplasm]
   MetaNetX MNXR69349

154. NMN permease
   NMN [extracellular] -> NMN [cytoplasm]
   Genes: SC6D7A.05c [SCO1442]
   MetaNetX MNXR83224

155. Orotate transport via proton symport (2 H)
   2 H+ [extracellular] + Orotate [extracellular] -> 2 H+ [cytoplasm] + Orotate [cytoplasm]
   Genes: SC6A11.12 [SCO5436]

156. phenylacetaldehyde reversible transport via proton symport
   H+ [extracellular] + Phenylacetaldehyde [extracellular] <-> H+ [cytoplasm] + Phenylacetaldehyde [cytoplasm]

157. L-phenylalanine reversible transport via proton symport
   H+ [extracellular] + L-Phenylalanine [extracellular] <-> H+ [cytoplasm] + L-Phenylalanine [cytoplasm]
   Genes: SCE19A.14c [SCO2914]
   MetaNetX MNXR69353

158. Pantothenate sodium symporter
   Sodium [extracellular] + (R)-Pantothenate [extracellular] -> Sodium [cytoplasm] + (R)-Pantothenate [cytoplasm]
   Genes: SC7E4.26c [SCO5229]
   MetaNetX MNXR4364

159. Na+/Propionate symporter
   Sodium [extracellular] + Propionate (n-C3:0) [extracellular] -> Sodium [cytoplasm] + Propionate (n-C3:0) [cytoplasm]
   Genes: SC7E4.26c [SCO5229]

160. propanoate transport via proton symport
   H+ [extracellular] + Propionate (n-C3:0) [extracellular] <-> H+ [cytoplasm] + Propionate (n-C3:0) [cytoplasm]
   MetaNetX MNXR69587

161. L-proline transport via ABC system
   ATP [cytoplasm] + H2O [cytoplasm] + L-Proline [extracellular] -> ADP [cytoplasm] + H+ [cytoplasm] + Phosphate [cytoplasm] + L-Proline [cytoplasm]
   Genes: (SC2A6.15 [SCO4830] and SC2A6.16 [SCO4831] and SC2A6.17 [SCO4832]) or (SCO1621 and SCO1620)
   MetaNetX MNXR4453

162. L-proline reversible transport via proton symport
   H+ [extracellular] + L-Proline [extracellular] <-> H+ [cytoplasm] + L-Proline [cytoplasm]
   Genes: 2SCG58.25 [SCO1225] or SCC53.27 [SCO2336] or SC10G8.23c [SCO7395]
   MetaNetX MNXR69357

163. Na+/Proline-L symporter
   Sodium [extracellular] + L-Proline [extracellular] -> Sodium [cytoplasm] + L-Proline [cytoplasm]
   Genes: SC7E4.26c [SCO5229]
   MetaNetX MNXR4455

164. putrescine transport via ABC system, EC 3.6.3.31
   ATP [cytoplasm] + H2O [cytoplasm] + Putrescine [extracellular] -> ADP [cytoplasm] + H+ [cytoplasm] + Phosphate [cytoplasm] + Putrescine [cytoplasm]
   Genes: SC8B7.10c [SCO5668] and SC8B7.09c [SCO5669] and SC8B7.08c [SCO5670] and SC6A9.09c [SCO5658] and SC8B7.11c [SCO5667]
   MetaNetX MNXR69359

165. putrescine transport in via proton symport
   H+ [extracellular] + Putrescine [extracellular] -> H+ [cytoplasm] + Putrescine [cytoplasm]
   Genes: SCK7.30c [SCO5057]
   MetaNetX MNXR69360

166. pyridoxamine import
   Pyridoxamine [extracellular] -> Pyridoxamine [cytoplasm]

167. pyridoxine import
   Pyridoxine [extracellular] -> Pyridoxine [cytoplasm]

168. pyridoxal import
   Pyridoxal [extracellular] -> Pyridoxal [cytoplasm]

169. raffinose transport in via symport
   H+ [extracellular] + Raffinose [extracellular] -> H+ [cytoplasm] + Raffinose [cytoplasm]
   MetaNetX MNXR69365

170. D-ribose transport via ABC system, EC 3.6.3.17
   ATP [cytoplasm] + H2O [cytoplasm] + D-Ribose [extracellular] -> ADP [cytoplasm] + H+ [cytoplasm] + Phosphate [cytoplasm] + D-Ribose [cytoplasm]
   Genes: (SCC57A.17 [SCO2746] and SCC57A.18 [SCO2747] and SCC57A.20 [SCO2749]) or (SCAH10.24 [SCO6259] and SCAH10.23 [SCO6258] and SCAH10.22 [SCO6257])
   MetaNetX MNXR69860

171. L-rhamnose transport via ABC system, EC 3.6.3.17
   ATP [cytoplasm] + H2O [cytoplasm] + L-Rhamnose [extracellular] -> ADP [cytoplasm] + H+ [cytoplasm] + Phosphate [cytoplasm] + L-Rhamnose [cytoplasm]
   Genes: SCF43.20c [SCO0809] and SCF43.21c [SCO0810] and SCF43.19c [SCO0808] and SCO0811
   MetaNetX MNXR69367

172. salicin transport via PEP:Pyr PTS
   Phosphoenolpyruvate [cytoplasm] + Salicin [extracellular] -> Pyruvate [cytoplasm] + Salicin 6-phosphate [cytoplasm]
   MetaNetX MNXR69368

173. D-sorbitol transport via ABC system
   ATP [cytoplasm] + H2O [cytoplasm] + D-Sorbitol [extracellular] -> ADP [cytoplasm] + H+ [cytoplasm] + Phosphate [cytoplasm] + D-Sorbitol [cytoplasm]
   Genes: SCI7.17 [SCO1899] and SCI7.18 [SCO1900] and SCI7.16 [SCO1898] and SCO4240

174. L-serine reversible transport via proton symport
   H+ [extracellular] + L-Serine [extracellular] <-> H+ [cytoplasm] + L-Serine [cytoplasm]
   MetaNetX MNXR69370

175. L-serine transport via sodium symport
   Sodium [extracellular] + L-Serine [extracellular] <-> Sodium [cytoplasm] + L-Serine [cytoplasm]
   MetaNetX MNXR69589

176. shikimate transport in via proton symport
   H+ [extracellular] + Shikimate [extracellular] -> H+ [cytoplasm] + Shikimate [cytoplasm]
   Genes: 2SCG2.23 [SCO1010]
   MetaNetX MNXR3315

177. D-tartrate transport via proton symport (3 H)
   3 H+ [extracellular] + D-tartrate [extracellular] -> 3 H+ [cytoplasm] + D-tartrate [cytoplasm]

178. taurine transport via ABC system, EC 3.6.3.36
   ATP [cytoplasm] + H2O [cytoplasm] + Taurine [extracellular] -> ADP [cytoplasm] + H+ [cytoplasm] + Phosphate [cytoplasm] + Taurine [cytoplasm]
   Genes: SC8G12.20 [SCO7544] and SC8G12.21 [SCO7545] and SC8G12.22 [SCO7546]
   MetaNetX MNXR83226

179. thiamine transport via ABC system
   ATP [cytoplasm] + H2O [cytoplasm] + Thiamin [extracellular] -> ADP [cytoplasm] + H+ [cytoplasm] + Phosphate [cytoplasm] + Thiamin [cytoplasm]
   Genes: SC6A9.19c [SCO5648] and SC6A9.20c [SCO5647] and SC6A9.21c [SCO5646]
   MetaNetX MNXR69375

180. thymidine transport in via proton symport, reversible
   H+ [extracellular] + Thymidine [extracellular] <-> H+ [cytoplasm] + Thymidine [cytoplasm]
   MetaNetX MNXR3322

181. trehalose transport via ABC system
   ATP [cytoplasm] + H2O [cytoplasm] + Trehalose [extracellular] -> ADP [cytoplasm] + H+ [cytoplasm] + Phosphate [cytoplasm] + Trehalose [cytoplasm]
   Genes: (SCI7.04c [SCO1886] and SCI7.05c [SCO1887] and SCI39.29c [SCO1882]) or (SCO6602 and SCO6603 and SCO6601)
   MetaNetX MNXR3346

182. L-tryptophan reversible transport via proton symport
   H+ [extracellular] + L-Tryptophan [extracellular] <-> H+ [cytoplasm] + L-Tryptophan [cytoplasm]
   Genes: SCE19A.14c [SCO2914]
   MetaNetX MNXR83261

183. L-tyrosine reversible transport via proton symport
   H+ [extracellular] + L-Tyrosine [extracellular] <-> H+ [cytoplasm] + L-Tyrosine [cytoplasm]
   Genes: SCE19A.14c [SCO2914]
   MetaNetX MNXR3354

184. uracil transport in via proton symport, reversible
   H+ [extracellular] + Uracil [extracellular] <-> H+ [cytoplasm] + Uracil [cytoplasm]
   Genes: SCL6.07 [SCO1450]
   MetaNetX MNXR3355

185. Urea transport via facilitate diffusion
   Urea [extracellular] <-> Urea [cytoplasm]
   Genes: SCO1659 or 2SCD60.23c [SCO4057]
   MetaNetX MNXR5300

186. uridine transport in via proton symport, reversible
   H+ [extracellular] + Uridine [extracellular] <-> H+ [cytoplasm] + Uridine [cytoplasm]
   MetaNetX MNXR3357

187. L-valine transport via ABC system
   ATP [cytoplasm] + H2O [cytoplasm] + L-Valine [extracellular] -> ADP [cytoplasm] + H+ [cytoplasm] + Phosphate [cytoplasm] + L-Valine [cytoplasm]
   Genes: (SCF42.19c [SCO0709] and SCF42.20c [SCO0710] and SCF42.17c [SCO0707] and SCF42.18c [SCO0708] and SCF42.16c [SCO0706]) or (SC7H2.25 [SCO2011] and SC7H2.26 [SCO2012] and SC7H2.23 [SCO2009] and SC7H2.24 [SCO2010] and SC7H2.22 [SCO2008]) or (SC8A11.09 [SCO7181] and SC8A11.10 [SCO7182] and SC8A11.11 [SCO7183] and SC8A11.12 [SCO7184] and SC8A11.13 [SCO7185])
   MetaNetX MNXR5322

188. L-valine transport via proton symport
   H+ [extracellular] + L-Valine [extracellular] <-> H+ [cytoplasm] + L-Valine [cytoplasm]
   MetaNetX MNXR51005

189. Vanillate/proton symport transport
   H+ [extracellular] + Vanillate [extracellular] <-> H+ [cytoplasm] + Vanillate [cytoplasm]

190. xanthine transport in via proton symport
   H+ [extracellular] + Xanthine [extracellular] -> H+ [cytoplasm] + Xanthine [cytoplasm]
   Genes: SC9G1.02 [SCO6212] or SC9G1.04 [SCO6214]
   MetaNetX MNXR3360

191. xanthine transport via facilitated diffusion
   Xanthine [extracellular] <-> Xanthine [cytoplasm]
   MetaNetX MNXR32053

192. Xanthosine transport via proton symport
   H+ [extracellular] + Xanthosine [extracellular] <-> H+ [cytoplasm] + Xanthosine [cytoplasm]
   MetaNetX MNXR83262

193. D-xylose transport via ABC system
   ATP [cytoplasm] + H2O [cytoplasm] + D-Xylose [extracellular] -> ADP [cytoplasm] + H+ [cytoplasm] + Phosphate [cytoplasm] + D-Xylose [cytoplasm]
   Genes: SC7B7.07 [SCO6010] and SC7B7.08 [SCO6011] and SC7B7.06 [SCO6009]
   MetaNetX MNXR3381

194. xylitol transport via ABC system
   ATP [cytoplasm] + H2O [cytoplasm] + Xylitol [extracellular] -> ADP [cytoplasm] + H+ [cytoplasm] + Phosphate [cytoplasm] + Xylitol [cytoplasm]
   Genes: SCI7.17 [SCO1899] and SCI7.18 [SCO1900] and SCI7.16 [SCO1898] and SCO4240

195. anthranilate transport via facilitated diffusion
   Anthranilate [cytoplasm] -> anthranilate [extracellular]
   MetaNetX MNXR69563

196. L-asparagine transport via ABC system/putative L-asparagine permease
   L-Asparagine [extracellular] + ATP [cytoplasm] + H2O [cytoplasm] -> ADP [cytoplasm] + L-Asparagine [cytoplasm] + H+ [cytoplasm] + Phosphate [cytoplasm]
   Genes: SC5F2A.17 [SCO6734]
   MetaNetX MNXR83471

197. CDA efflux via diffusion
   calcium-dependent antibiotics 2b [cytoplasm] -> calcium-dependent antibiotics 2b [extracellular]

198. citrulline transport via facilitated diffusion
   L-Citrulline [cytoplasm] <-> citrulline [extracellular]

199. 2,6-diaminopimelic acid transport via ABC system
   L,L-diaminopimelate [extracellular] + ATP [cytoplasm] + H2O [cytoplasm] -> LL-2,6-Diaminoheptanedioate [cytoplasm] + ADP [cytoplasm] + H+ [cytoplasm] + Phosphate [cytoplasm]

200. D-arabinose transport via ABC system
   DARABINOSE [extracellular] + ATP [cytoplasm] + H2O [cytoplasm] -> ADP [cytoplasm] + DARABINOSE [cytoplasm] + H+ [cytoplasm] + Phosphate [cytoplasm]

201. D-glycerate transport via sodium symport
   (R)-Glycerate [extracellular] + Sodium [extracellular] -> (R)-Glycerate [cytoplasm] + Sodium [cytoplasm]
   Genes: SC6G10.17 [SCO2144]

202. D-lyxose transport via ABC system
   ATP [cytoplasm] + H2O [cytoplasm] + D-Lyxose [extracellular] -> ADP [cytoplasm] + H+ [cytoplasm] + D-Lyxose [cytoplasm] + Phosphate [cytoplasm]

203. D-serine transport via proton symport
   H+ [extracellular] + D-serine [extracellular] <-> H+ [cytoplasm] + D-serine [cytoplasm]
   MetaNetX MNXR69573

204. fructose transport via PEP:PTS/putative fructose-specific permease, EC 2.7.1.69
   D-Fructose [extracellular] + Phosphoenolpyruvate [cytoplasm] -> D-Fructose 6-phosphate [cytoplasm] + Pyruvate [cytoplasm]
   Genes: malX [SCO0434] and SC1A8A.10 [SCO1390] and SCE19A.06 [SCO2906] and SCE19A.07 [SCO2907] and SCE22.13c [SCO3196]
   MetaNetX MNXR69574

205. galactose transport via ABC system, EC 3.6.3.17
   ATP [cytoplasm] + D-Galactose [extracellular] + H2O [cytoplasm] -> ADP [cytoplasm] + D-Galactose [cytoplasm] + H+ [cytoplasm] + Phosphate [cytoplasm]
   MetaNetX MNXR69576

206. D-galactose transport in via proton symport
   D-Galactose [extracellular] + H+ [extracellular] -> D-Galactose [cytoplasm] + H+ [cytoplasm]
   MetaNetX MNXR69577

207. D-glucosamine transport via PEP:PTS, EC 2.7.1.69
   D-glucosamine [extracellular] + Phosphoenolpyruvate [cytoplasm] -> D-Glucosamine 6-phosphate [cytoplasm] + Pyruvate [cytoplasm]
   Genes: malX [SCO0434] and SC1A8A.10 [SCO1390] and SCE19A.06 [SCO2906] and SCE19A.07 [SCO2907] and SCE22.13c [SCO3196]
   MetaNetX MNXR69578

208. glucose transport via PEP:PTS, EC 2.7.1.69
   D-Glucose [extracellular] + Phosphoenolpyruvate [cytoplasm] -> D-Glucose 6-phosphate [cytoplasm] + Pyruvate [cytoplasm]
   Genes: malX [SCO0434] and SC1A8A.10 [SCO1390] and SCE19A.06 [SCO2906] and SCE19A.07 [SCO2907] and SCE22.13c [SCO3196]
   MetaNetX MNXR3930

209. Glutamate transport via sodium symport
   L-Glutamate [extracellular] + Sodium [extracellular] -> L-Glutamate [cytoplasm] + Sodium [cytoplasm]
   MetaNetX MNXR3931

210. glycine transport via proton symport
   ATP [cytoplasm] + Glycine [extracellular] + H2O [cytoplasm] -> ADP [cytoplasm] + Glycine [cytoplasm] + H+ [cytoplasm] + Phosphate [cytoplasm]
   MetaNetX MNXR3932

211. L-histidine transport via ABC system, EC 3.6.3.21
   ATP [cytoplasm] + H2O [cytoplasm] + L-Histidine [extracellular] -> ADP [cytoplasm] + H+ [cytoplasm] + L-Histidine [cytoplasm] + Phosphate [cytoplasm]
   MetaNetX MNXR3938

212. 2-(Hydroxymethyl)phenol transport via diffusion
   hydroxymethylpyrimidine [extracellular] <-> 4-Amino-5-hydroxymethyl-2-methylpyrimidine [cytoplasm]

213. 2-(hydroxymethyl)phenol transport in/out via proton symport
   2-(Hydroxymethyl)phenol [extracellular] + H+ [extracellular] <-> 2-(Hydroxymethyl)phenol [cytoplasm] + H+ [cytoplasm]
   MetaNetX MNXR3942

214. hypoxanthine transport via facilitated diffusion
   hypoxanthine [extracellular] <-> Hypoxanthine [cytoplasm]
   MetaNetX MNXR3944

215. L-lyxose transport via ABC system
   ATP [cytoplasm] + H2O [cytoplasm] + L-Lyxose [extracellular] -> ADP [cytoplasm] + H+ [cytoplasm] + L-Lyxose [cytoplasm] + Phosphate [cytoplasm]

216. D-mannose transport via PEP:PTS, EC 2.7.1.69
   D-Mannose [extracellular] + Phosphoenolpyruvate [cytoplasm] -> D-Mannose 6-phosphate [cytoplasm] + Pyruvate [cytoplasm]
   Genes: malX [SCO0434] and SC1A8A.10 [SCO1390] and SCE19A.06 [SCO2906] and SCE19A.07 [SCO2907] and SCE22.13c [SCO3196]
   MetaNetX MNXR83520

217. D-mannitol transport via PEP:PTS, EC 2.7.1.69
   D-Mannitol [extracellular] + Phosphoenolpyruvate [cytoplasm] -> D-Mannitol 1-phosphate [cytoplasm] + Pyruvate [cytoplasm]
   Genes: malX [SCO0434] and SC1A8A.10 [SCO1390] and SCE19A.06 [SCO2906] and SCE19A.07 [SCO2907] and SCE22.13c [SCO3196]
   MetaNetX MNXR32039

218. Maltose transport via PEP:PTS, EC 2.7.1.69
   Maltose [extracellular] + Phosphoenolpyruvate [cytoplasm] -> Maltose 6'-phosphate [cytoplasm] + Pyruvate [cytoplasm]
   Genes: malX [SCO0434] and SC1A8A.10 [SCO1390] and SCE19A.06 [SCO2906] and SCE19A.07 [SCO2907] and SCE22.13c [SCO3196]
   MetaNetX MNXR3953

219. sodium proton antiporter (H:NA is 1.5)/putative sodium:solute symporter
   3 H+ [extracellular] + 2 Sodium [cytoplasm] -> 3 H+ [cytoplasm] + 2 Sodium [extracellular]
   Genes: SCE66.18 [SCO3139] or nhaA [SCO3564] or SCO3185 or SCO3603 or 2SC7G11.08 [SCO5246]
   MetaNetX MNXR69584

220. phenylacetic acid transport via facilitated diffusion
   Phenylacetic acid [cytoplasm] -> phenylacetate [extracellular]

221. L-rhamnose transport via proton symport
   H+ [extracellular] + L-Rhamnose [extracellular] -> H+ [cytoplasm] + L-Rhamnose [cytoplasm]
   MetaNetX MNXR3967

222. D-sorbitol transport via PEP:PTS, EC 2.7.1.69
   Phosphoenolpyruvate [cytoplasm] + D-Sorbitol [extracellular] -> Pyruvate [cytoplasm] + Sorbitol 6-phosphate [cytoplasm]
   Genes: malX [SCO0434] and SC1A8A.10 [SCO1390] and SCE19A.06 [SCO2906] and SCE19A.07 [SCO2907] and SCE22.13c [SCO3196]
   MetaNetX MNXR69590

223. sucrose transport via ABC system
   ATP [cytoplasm] + H2O [cytoplasm] + sucrose [extracellular] -> ADP [cytoplasm] + H+ [cytoplasm] + Phosphate [cytoplasm] + Sucrose [cytoplasm]
   MetaNetX MNXR3980 Closed in the default model.

224. trehalose transport via PEP:PTS, EC 2.7.1.69
   Phosphoenolpyruvate [cytoplasm] + Trehalose [extracellular] -> Pyruvate [cytoplasm] + alpha,alpha'-Trehalose 6-phosphate [cytoplasm]
   Genes: malX [SCO0434] and SC1A8A.10 [SCO1390] and SCE19A.06 [SCO2906] and SCE19A.07 [SCO2907] and SCE22.13c [SCO3196]
   MetaNetX MNXR83533

225. undecylprodigiosin transport
   undecylprodigiosin [cytoplasm] -> undecylprodigiosin [extracellular]

226. D-xylose transport via proton symport
   H+ [extracellular] + D-Xylose [extracellular] -> H+ [cytoplasm] + D-Xylose [cytoplasm]
   MetaNetX MNXR3994

227. cobalt transport in via permease (no H+)
   Co2+ [extracellular] -> Co2+ [cytoplasm]
   Genes: SCI52.09 [SCO1667] or SCP8.20c [SCO5157]

228. cobalt (Co+2) transport out via proton antiport
   Co2+ [cytoplasm] + H+ [extracellular] -> Co2+ [extracellular] + H+ [cytoplasm]
   Genes: 3SCF60.08c [SCO0776] or SCBAC36F5.21 [SCO1310] or SCC105.03c [SCO2772] or SC5F2A.34c [SCO6751]

229. Copper (Cu +1) ABC transporter
   ATP [cytoplasm] + Cu+ [cytoplasm] + H2O [cytoplasm] -> ADP [cytoplasm] + Cu+ [extracellular] + H+ [cytoplasm] + Phosphate [cytoplasm]
   Genes: SCG20A.26 [SCO1046] or SCC57A.02 [SCO2731]

230. copper transport in via proton antiport
   Cu+ [extracellular] + H+ [cytoplasm] -> Cu+ [cytoplasm] + H+ [extracellular]
   MetaNetX MNXR68988

231. Copper (Cu+2) ABC transporter
   ATP [cytoplasm] + Cu2+ [cytoplasm] + H2O [cytoplasm] -> ADP [cytoplasm] + Cu2+ [extracellular] + H+ [cytoplasm] + Phosphate [cytoplasm]
   Genes: SC9B5.27 [SCO6460]

232. copper transport in via permease (no H+)
   Cu2+ [extracellular] -> Cu2+ [cytoplasm]

233. iron (II) transport in via proton symport
   Fe2+ [extracellular] + H+ [extracellular] -> Fe2+ [cytoplasm] + H+ [cytoplasm]
   Genes: 2SCK36.16 [SCO4993]

234. iron (Fe+2) transport out via proton antiport
   Fe2+ [cytoplasm] + H+ [extracellular] -> Fe2+ [extracellular] + H+ [cytoplasm]
   Genes: 3SCF60.08c [SCO0776] or SCBAC36F5.21 [SCO1310] or SCC105.03c [SCO2772] or SC5F2A.34c [SCO6751]

235. Potassium ABC transporter, EC 3.6.3.10, 3.6.3.12
   ATP [cytoplasm] + H2O [cytoplasm] + potassium [extracellular] -> ADP [cytoplasm] + H+ [cytoplasm] + potassium [cytoplasm] + Phosphate [cytoplasm]
   Genes: SCH35.08 [SCO3716] and SCH35.07 [SCO3717] and SCH35.06 [SCO3718]
   MetaNetX MNXR2979

236. potassium transport out via proton antiport
   H+ [extracellular] + potassium [cytoplasm] -> H+ [cytoplasm] + potassium [extracellular]
   Genes: SCC54.22c [SCO1962]

237. potassium transport in via proton symport
   H+ [extracellular] + potassium [extracellular] -> H+ [cytoplasm] + potassium [cytoplasm]
   Genes: SCGD3.27c [SCO3826]

238. manganese (Mn+2) transport out via proton antiport
   H+ [extracellular] + Mn2+ [cytoplasm] -> H+ [cytoplasm] + Mn2+ [extracellular]
   Genes: 3SCF60.08c [SCO0776] or SCBAC36F5.21 [SCO1310] or SCC105.03c [SCO2772] or SC5F2A.34c [SCO6751]

239. manganese (Mn+2) transport in via proton symport
   H+ [extracellular] + Mn2+ [extracellular] -> H+ [cytoplasm] + Mn2+ [cytoplasm]
   Genes: 2SCK36.16 [SCO4993]
   MetaNetX MNXR69347

240. nickel (+2) transport in via permease (no H+)
   nickel [extracellular] -> nickel [cytoplasm]
   Genes: SCI52.09 [SCO1667] or SCP8.20c [SCO5157]

241. nickle (Ni+2) transport out via proton antiport
   H+ [extracellular] + nickel [cytoplasm] -> H+ [cytoplasm] + nickel [extracellular]
   Genes: 3SCF60.08c [SCO0776] or SCBAC36F5.21 [SCO1310] or SCC105.03c [SCO2772] or SC5F2A.34c [SCO6751]

242. nickel transport via ABC system (uptake)
   ATP [cytoplasm] + H2O [cytoplasm] + nickel [extracellular] -> ADP [cytoplasm] + H+ [cytoplasm] + nickel [cytoplasm] + Phosphate [cytoplasm]
   Genes: (SC9B5.21 [SCO6454] and SC9B5.19 [SCO6452] and SC9B5.20 [SCO6453] and SC9B5.18 [SCO6451]) or SCC121.02c [SCO2499]

243. zinc (Zn+2) transport out via proton antiport
   H+ [extracellular] + Zinc [cytoplasm] -> H+ [cytoplasm] + Zinc [extracellular]
   Genes: 3SCF60.08c [SCO0776] or SCBAC36F5.21 [SCO1310] or SCC105.03c [SCO2772] or SC5F2A.34c [SCO6751]

244. zinc (Zn+2) transport via ABC system, EC 3.6.3.5
   ATP [cytoplasm] + H2O [cytoplasm] + Zinc [extracellular] -> ADP [cytoplasm] + H+ [cytoplasm] + Phosphate [cytoplasm] + Zinc [cytoplasm]
   Genes: (SCF76.16 [SCO0476] and SCF76.15c [SCO0475] and SCF76.13c [SCO0473]) or (SCC121.09 [SCO2506] and SCC121.10 [SCO2507] and SCC121.08 [SCO2505])
   MetaNetX MNXR2336

245. L-arginine transport via ABC system, EC 3.6.3.21
   L-Arginine [extracellular] + ATP [cytoplasm] + H2O [cytoplasm] -> ADP [cytoplasm] + L-Arginine [cytoplasm] + H+ [cytoplasm] + Phosphate [cytoplasm]
   Genes: SCE20.05 [SCO2831] and SCE20.03 [SCO2829] and SCE20.04 [SCO2830] and SCE20.02 [SCO2828]
   MetaNetX MNXR785

246. Arginine/agmatine antiport
   Agmatine [cytoplasm] + L-Arginine [extracellular] <-> Agmatine [extracellular] + L-Arginine [cytoplasm]
   Genes: SC5C7.13 [SCO6528]

247. L-arginine transport out via proton antiport
   L-Arginine [cytoplasm] + H+ [extracellular] -> L-Arginine [extracellular] + H+ [cytoplasm]
   Genes: SC5F8.18 [SCO7308]

248. arginine/ornithine antiporter
   L-Arginine [extracellular] + Ornithine [cytoplasm] <-> L-Arginine [cytoplasm] + Ornithine [extracellular]
   MetaNetX MNXR69564

249. ornithine transport via ABC system, EC 3.6.3.21
   ATP [cytoplasm] + H2O [cytoplasm] + Ornithine [extracellular] -> ADP [cytoplasm] + H+ [cytoplasm] + Ornithine [cytoplasm] + Phosphate [cytoplasm]
   Genes: SCE20.05 [SCO2831] and SCE20.03 [SCO2829] and SCE20.04 [SCO2830] and SCE20.02 [SCO2828]
   MetaNetX MNXR3294

250. Lysine/Cadaverine antiporter
   1,5-Diaminopentane [cytoplasm] + H+ [extracellular] + L-Lysine [extracellular] -> 1,5-Diaminopentane [extracellular] + H+ [cytoplasm] + L-Lysine [cytoplasm]
   MetaNetX MNXR1040

251. L-lysine transport out via proton antiport
   H+ [extracellular] + L-Lysine [cytoplasm] -> H+ [cytoplasm] + L-Lysine [extracellular]
   Genes: SC5F8.18 [SCO7308]
   MetaNetX MNXR83221

252. L-lysine transport via ABC system, EC 3.6.3.21
   ATP [cytoplasm] + H2O [cytoplasm] + L-Lysine [extracellular] -> ADP [cytoplasm] + H+ [cytoplasm] + L-Lysine [cytoplasm] + Phosphate [cytoplasm]
   Genes: SCE20.05 [SCO2831] and SCE20.03 [SCO2829] and SCE20.04 [SCO2830] and SCE20.02 [SCO2828]
   MetaNetX MNXR3354

253. L-lysine transport in via proton symport
   H+ [extracellular] + L-Lysine [extracellular] -> H+ [cytoplasm] + L-Lysine [cytoplasm]
   Genes: SCE19A.14c [SCO2914]
   MetaNetX MNXR69336

254. L-cysteine uptake via ABC system, EC 3.6.3.21
   ATP [cytoplasm] + L-Cysteine [extracellular] + H2O [cytoplasm] -> ADP [cytoplasm] + L-Cysteine [cytoplasm] + H+ [cytoplasm] + Phosphate [cytoplasm]
   Genes: SCO3947
   MetaNetX MNXR3143

255. L-cysteine export via ABC system
   ATP [cytoplasm] + L-Cysteine [cytoplasm] + H2O [cytoplasm] -> ADP [cytoplasm] + L-Cysteine [extracellular] + H+ [cytoplasm] + Phosphate [cytoplasm]
   Genes: SCO3947

256. L-cysteine export via facilitated transport
   L-Cysteine [cytoplasm] -> L-Cysteine [extracellular]
   Genes: SCC57A.27c [SCO2756]

257. Malate transport via proton symport (2 H)
   2 H+ [extracellular] + L-Malate [extracellular] -> 2 H+ [cytoplasm] + L-Malate [cytoplasm]
   Genes: SC6A11.12 [SCO5436]
   MetaNetX MNXR3407

258. L-malate transport out via proton antiport
   H+ [extracellular] + L-Malate [cytoplasm] -> H+ [cytoplasm] + L-Malate [extracellular]

259. malate transport via proton symport (3 H)
   3 H+ [extracellular] + L-Malate [extracellular] -> 3 H+ [cytoplasm] + L-Malate [cytoplasm]
   MetaNetX MNXR83519

260. spermidine transport via ABC system, EC 3.6.3.31
   ATP [cytoplasm] + H2O [cytoplasm] + Spermidine [extracellular] -> ADP [cytoplasm] + H+ [cytoplasm] + Phosphate [cytoplasm] + Spermidine [cytoplasm]
   Genes: SC8B7.10c [SCO5668] and SC8B7.09c [SCO5669] and SC8B7.08c [SCO5670] and SC6A9.09c [SCO5658] and SC8B7.11c [SCO5667]
   MetaNetX MNXR69371

261. spermidine transport out via proton antiport
   H+ [extracellular] + Spermidine [cytoplasm] -> H+ [cytoplasm] + Spermidine [extracellular]
   Genes: SCI7.36c [SCO1918]
   MetaNetX MNXR3317

262. L-threonine transport via ABC system
   ATP [cytoplasm] + H2O [cytoplasm] + L-Threonine [extracellular] -> ADP [cytoplasm] + H+ [cytoplasm] + Phosphate [cytoplasm] + L-Threonine [cytoplasm]
   Genes: (SCF42.19c [SCO0709] and SCF42.20c [SCO0710] and SCF42.17c [SCO0707] and SCF42.18c [SCO0708] and SCF42.16c [SCO0706]) or (SC7H2.25 [SCO2011] and SC7H2.26 [SCO2012] and SC7H2.23 [SCO2009] and SC7H2.24 [SCO2010] and SC7H2.22 [SCO2008]) or (SC8A11.09 [SCO7181] and SC8A11.10 [SCO7182] and SC8A11.11 [SCO7183] and SC8A11.12 [SCO7184] and SC8A11.13 [SCO7185])
   MetaNetX MNXR5066

263. L-threonine efflux transport via proton antiport
   H+ [extracellular] + L-Threonine [cytoplasm] -> H+ [cytoplasm] + L-Threonine [extracellular]
   Genes: SCD10.06 [SCO4374] or SCE94.13 [SCO3362]

264. L-threonine transport via sodium symport
   Sodium [extracellular] + L-Threonine [extracellular] -> Sodium [cytoplasm] + L-Threonine [cytoplasm]
   MetaNetX MNXR21511

265. thymine transport out via proton antiport, reversible
   H+ [extracellular] + Thymine [cytoplasm] <-> H+ [cytoplasm] + Thymine [extracellular]
   MetaNetX MNXR69383

266. THYMINE transport via ABC system
   ATP [cytoplasm] + H2O [cytoplasm] + Thymine [extracellular] -> ADP [cytoplasm] + H+ [cytoplasm] + Phosphate [cytoplasm] + Thymine [cytoplasm]